dolichyl phosphate D-mannose biosynthesis

Organism: Saccharomyces cerevisiae S288C
Source: YeastPathways SGD 22.5

Reaction steps:
1. β-D-fructofuranose 6-phosphate <=> D-mannopyranose 6-phosphate (EC 5.3.1.8; MANNPISOM-RXN)
   enzyme: mannose-6-phosphate isomerase, encoded by PMI40 (YER003C)
2. D-mannopyranose 6-phosphate => α-D-mannose 1-phosphate (EC 5.4.2.8; PHOSMANMUT-RXN)
   enzyme: phosphomannomutase, encoded by SEC53 (YFL045C)
3. H+ + α-D-mannose 1-phosphate + GDP => GDP-α-D-mannose + phosphate (EC 2.7.7.22; MANNPGUANYLTRANGDP-RXN)
   enzyme: General Control Derepressed, encoded by GCD6 (YDR211W); evidence: computational, PMID 15189570
4. a dolichyl phosphate + GDP-α-D-mannose => a dolichyl β-D-mannosyl phosphate + GDP (EC 2.4.1.83; 2.4.1.83-RXN)
   enzyme: dolichyl-phosphate mannose synthase, encoded by DPM1 (YPR183W); activated by Mg2+; inhibited by N-ethylmaleimide, amphomycin; Km GDP-α-D-mannose 1.5 µM, a dolichyl phosphate 10.7 µM; evidence: experimental, PMID 10891068, 8344954, 8226966, 6951194. Note: The active site residues of this enzyme have been analyzed using fluorescent resonance energy transfer [PMID 10891068]. Mutation analysis has shown that the hydrophobic domain is not essential for enzyme activity, or growth of yeast [PMID 8344954]. The enzyme has been expressed in E. coli and purified [PMID 8226966]. A partially purified enzyme was shown to require divalent metal ions such as Mg2+ [PMID 6951194, 6989607].

Genes (5): PMI40, SEC53, GCD6, DPM1, PSA1

Identifier: PWY3O-123
Pathway class: Sugar Biosynthesis
Linked pathways: a dolichyl β-D-mannosyl phosphate -> lipid-linked oligosaccharide biosynthesis
Evidence: experimental
References: PMID 9878760, 23751184

Summary:
In the dolichol pathway of N-linked glycosylation, an oligosaccharide consisting of two N-acetylglucosamine (GlcNAc), nine mannosyl, and three glucosyl residues (abbreviated GlcNAc2Man9Glc3) is assembled on the lipid carrier dolichol-pyrophosphate (Dol-PP). The ordered assembly of this lipid-linked oligosaccharide (LLO) begins on the cytoplasmic face of the endoplasmic reticulum (ER) and concludes within the lumen of the ER. Two distinct molecules provide the mannose units required for assembly of the LLO: GDP-mannose and Dol-P-mannose. GDP-mannose provides the first five mannose units attached to the LLO during the cytoplasmic phase, whereas Dol-P-mannose provides the final four units during the ER lumenal phase. In S. cerevisiae, Dol-P-mannose is synthesized from GDP-mannose and dolichyl phosphate (Dol-P) while GDP-mannose is synthesized from GDP and fructose-6-phosphate.

The pathway for the synthesis of GDP-mannose from fructose-6-phosphate (F6P) occurs in three steps in S. cerevisiae: isomerization of F6P to mannose-6-phosphate by phosphomannoisomerase (Pmi40p), conversion of mannose-6-phosphate to mannose-1-phosphate by phosphomannomutase (Sec53p), and conversion of mannose-1-phosphate and GDP to GDP-mannose via mannose-1-phosphate guanylyltransferase (Psa1p). During the cytoplasmic phase of LLO biosynthesis, GDP-mannose molecules are used by a series of glycosyltransferases (Alg1p, Alg2p, and Alg11p) to add five mannosyl residues to Dol-PP-GlcNAc2. Alternatively, GDP-mannose can donate its sugar unit to Dol-P via Dol-P-mannose synthase (Dpm1p), forming Dol-P-mannose. Molecules of Dol-P-mannose are used by a second group of glycosyltransferases (Alg3p, Alg9p, and Alg12p) during the ER lumenal phase to add the four final mannoses to Dol-PP-GlcNAc2Man5.

References: [PMID 23751184][PMID 9878760]
